Organism: Pseudarthrobacter chlorophenolicus (strain ATCC 700700 / DSM 12829 / CIP 107037 / JCM 12360 / KCTC 9906 / NCIMB 13794 / A6) (Arthrobacter chlorophenolicus)

Sub-pathway: 5-aminolevulinate from L-glutamyl-tRNA(Glu)
Step 1 of 2: Glutamyl-tRNA reductase, gene hemA (Achl_2495), UniProt B8HBS2, EC 1.2.1.70
  (S)-4-amino-5-oxopentanoate + tRNA(Glu) + NADP(+) = L-glutamyl-tRNA(Glu) + NADPH + H(+) [RHEA:12344]
  Evidence for the pathway: by sequence model
Step 2 of 2: Glutamate-1-semialdehyde 2,1-aminomutase, gene hemL (Achl_2485), UniProt B8HBR2, EC 5.4.3.8
  (S)-4-amino-5-oxopentanoate = 5-aminolevulinate [RHEA:14265]
  Cofactors: pyridoxal 5'-phosphate
  Location: Cytoplasm
  Evidence for the pathway: by sequence model

Pathway: protoporphyrin-IX biosynthesis (porphyrin-containing compound metabolism) in Pseudarthrobacter chlorophenolicus (strain ATCC 700700 / DSM 12829 / CIP 107037 / JCM 12360 / KCTC 9906 / NCIMB 13794 / A6) (Arthrobacter chlorophenolicus).
